Equation: 2 columbamine + O2 = 2 berberine + 2 H2O
Left side:
- 2 x columbamine: CHEBI:15920; formula C20H20NO4, charge 1; SMILES COc1cc2c(cc1O)-c1cc3ccc(OC)c(OC)c3c[n+]1CC2
- O2 [dioxygen]: CHEBI:15379; formula O2, charge 0; SMILES O=O
Right side:
- 2 x berberine: CHEBI:16118; formula C20H18NO4, charge 1; SMILES COc1ccc2cc3[n+](cc2c1OC)CCc1cc2c(cc1-3)OCO2
- 2 x H2O [water]: CHEBI:15377; formula H2O, charge 0; SMILES O
Reaction SMILES (left to right): COC1=C(O)C=C2C(=C1)CC/[N+]1=C/C3=C(C=CC(OC)=C3OC)/C=C\21.COC1=C(O)C=C2C(=C1)CC/[N+]1=C/C3=C(C=CC(OC)=C3OC)/C=C\21.O=O>>COC1=C(OC)C2=C\[N+]3=C(\C=C/2C=C1)C1=C\C2=C(/C=C\1CC3)OCO2.COC1=C(OC)C2=C\[N+]3=C(\C=C/2C=C1)C1=C\C2=C(/C=C\1CC3)OCO2.[H]O[H].[H]O[H]
Status: approved, chemically balanced.

Enzyme classification: EC 1.21.3.2, columbamine oxidase
Gene Ontology function: GO:0050455 columbamine oxidase activity
Cross-references: MetaCyc COLUMBAMINE-OXIDASE-RXN; KEGG R00044
Comment: Published in: Rueffer, M. and Zenk, M.H. Berberine synthesis, the methylenedioxy group forming enzyme in berberine synthesis. Tetrahedron Lett. 26 (1985) 201–202.
Rhea entry RHEA:23564.
